One subsystem of RECON1, a genome-scale metabolic model of Homo sapiens: 94 reactions and 4 genes.

- 5alpha-Dihydrotestosterone [endoplasmic reticulum] ⇌ 5alpha-Dihydrotestosterone [cytosol]. 5 alpha dihydrotesterone intracellular transport, no gene assigned. MetaNetX MNXR95060.
- Diacylglycerol (homo sapiens) [endoplasmic reticulum] → Diacylglycerol (homo sapiens) [cytosol]. Diacylglycerol ER export, no gene assigned. Rhea 39724, 39723; MetaNetX MNXR97133.
- 5alpha-Dihydrotestosterone glucuronide [cytosol] ⇌ 5alpha-Dihydrotestosterone glucuronide [endoplasmic reticulum]. Glucuronidated compound transport, no gene assigned. MetaNetX MNXR95057.
- 6 beta hydroxy testosterone [cytosol] ⇌ 6 beta hydroxy testosterone [endoplasmic reticulum]. Hydroxylated testosterone transport, no gene assigned. MetaNetX MNXR95098.
- Cholesta-5,7-dien-3beta-ol [endoplasmic reticulum] ⇌ Cholesta-5,7-dien-3beta-ol [cytosol]. Cholesterol precursor intracellular transport, no gene assigned. MetaNetX MNXR95108.
- 11docrtsl c [cytosol] ⇌ 11docrtsl c [endoplasmic reticulum]. 11-deoxycortisol intracellular transport, no gene assigned. MetaNetX MNXR94673.
- 11-Deoxycorticosterone [cytosol] ⇌ 11-Deoxycorticosterone [endoplasmic reticulum]. 11-deoxycorticosterone intracellular transport, no gene assigned. MetaNetX MNXR94674.
- Acetyl-CoA [cytosol] ⇌ Acetyl-CoA [endoplasmic reticulum]. Acetyl-coa transport, encoded by SLC33A1. MetaNetX MNXR95223.
- S-Adenosyl-L-homocysteine [cytosol] ⇌ S-Adenosyl-L-homocysteine [endoplasmic reticulum]. S-Adenosyl-L-homocysteine intracellular diffusion, no gene assigned. MetaNetX MNXR95626.
- Etiocholan-3alpha-ol-17-one 3-glucuronide [cytosol] ⇌ Etiocholan-3alpha-ol-17-one 3-glucuronide [endoplasmic reticulum]. Glucuronidated compound transport, no gene assigned. MetaNetX MNXR95624.
- S-Adenosyl-L-methionine [cytosol] ⇌ S-Adenosyl-L-methionine [endoplasmic reticulum]. S-Adenosyl-L-methionine intracellular diffusion, no gene assigned. MetaNetX MNXR95809.
- AMP [cytosol] ⇌ AMP [endoplasmic reticulum]. AMP transporter, endoplasmic reticulum, no gene assigned. MetaNetX MNXR95830.
- Andrstrn c [endoplasmic reticulum] ⇌ Andrstrn c [cytosol]. Androsterone intracellular transport, no gene assigned. MetaNetX MNXR95838.
- Bilirubin beta-diglucuronide [cytosol] ⇌ Bilirubin beta-diglucuronide [endoplasmic reticulum]. Glucuronidated compound transport, no gene assigned. MetaNetX MNXR96253.
- Bilirubin monoglucuronide [cytosol] ⇌ Bilirubin monoglucuronide [endoplasmic reticulum]. Glucuronidated compound transport, no gene assigned. MetaNetX MNXR96257.
- Carbamoyl phosphate [cytosol] + Phosphate [cytosol] + Diphosphate [cytosol] ⇌ Carbamoyl phosphate [endoplasmic reticulum] + Phosphate [endoplasmic reticulum] + Diphosphate [endoplasmic reticulum]. Carbamoyl phosphate transport, endoplasmic reticulum, no gene assigned. MetaNetX MNXR96487.
- Ceramide (homo sapiens) [cytosol] ⇌ Ceramide (homo sapiens) [endoplasmic reticulum]. Ceramide transport protein, encoded by CERT1. MetaNetX MNXR96644.
- Glucocerebroside (homo sapiens) [cytosol] ⇌ Glucocerebroside (homo sapiens) [endoplasmic reticulum]. Ceramide transport protein, encoded by CERT1. MetaNetX MNXR96646.
- Choline [endoplasmic reticulum] ⇌ Choline [cytosol]. Choline intracellular transport, no gene assigned. Rhea 32753, 32754; MetaNetX MNXR96693.
- Arachidonic acid [cytosol] ⇌ Arachidonic acid [endoplasmic reticulum]. Intracellular transport, no gene assigned. MetaNetX MNXR95918.
- Bilirubin cytosol [cytosol] ⇌ Bilirubin cytosol [endoplasmic reticulum]. Lipid, flip-flop intracellular transport, no gene assigned. MetaNetX MNXR96262.
- Benzoate [cytosol] ⇌ Benzoate [endoplasmic reticulum]. Benzene transporter, endoplasmic reticulum, no gene assigned. Rhea 32812, 32813; MetaNetX MNXR96370.
- CO2 [cytosol] ⇌ CO2 [endoplasmic reticulum]. CO2 endoplasmic reticular transport via diffusion, no gene assigned. MetaNetX MNXR96810.
- CoA [cytosol] ⇌ CoA [endoplasmic reticulum]. COA transporter, endoplasmic reticulum, no gene assigned. MetaNetX MNXR96815.
- Crtsl c [cytosol] ⇌ Crtsl c [endoplasmic reticulum]. Cortisol intracellular transport, no gene assigned. MetaNetX MNXR96917.
- Corticosterone [cytosol] ⇌ Corticosterone [endoplasmic reticulum]. Corticosterone intracellular transport, no gene assigned. MetaNetX MNXR96918.
- 17beta-estradiol 3-glucosiduronic acid [cytosol] ⇌ 17beta-estradiol 3-glucosiduronic acid [endoplasmic reticulum]. Glucuronidated compound transport, no gene assigned. MetaNetX MNXR97954.
- Estradiol c [endoplasmic reticulum] ⇌ Estradiol c [cytosol]. Estradiol intracellular transport, no gene assigned. MetaNetX MNXR97955.
- 16-Glucuronide-estriol [cytosol] ⇌ 16-Glucuronide-estriol [endoplasmic reticulum]. Glucuronidated compound transport, no gene assigned. MetaNetX MNXR97957.
- Estriol c [endoplasmic reticulum] ⇌ Estriol c [cytosol]. Estriol intracellular transport, no gene assigned. MetaNetX MNXR97958.
- Estrone 3-glucosiduronic acid [cytosol] ⇌ Estrone 3-glucosiduronic acid [endoplasmic reticulum]. Glucuronidated compound transport, no gene assigned. MetaNetX MNXR97960.
- Estrone cytosol [endoplasmic reticulum] ⇌ Estrone cytosol [cytosol]. Estrone intracellular transport, no gene assigned. MetaNetX MNXR97963.
- Hydroxylated ebastine [endoplasmic reticulum] ⇌ Hydroxylated ebastine [cytosol]. Xenobiotic transport, no gene assigned. MetaNetX MNXR97869.
- Ebastine c [endoplasmic reticulum] ⇌ Ebastine c [cytosol]. Xenobiotic transport, no gene assigned. MetaNetX MNXR97870.
- FADH2 [cytosol] → FADH2 [endoplasmic reticulum]. FADH2 transporter, endoplasmic reticulum, no gene assigned. MetaNetX MNXR99212.
- FAD [endoplasmic reticulum] → FAD [cytosol]. FAD transporter, endoplasmic reticulum, no gene assigned. MetaNetX MNXR99217.
- Formate [cytosol] ⇌ Formate [endoplasmic reticulum]. FOR transporter, endoplasmic reticulum, no gene assigned. Rhea 29681, 29680; MetaNetX MNXR99620.
- ADP [endoplasmic reticulum] + ATP [cytosol] ⇌ ADP [cytosol] + ATP [endoplasmic reticulum]. ADP/ATP transporter, endoplasmic reticulum (EC 2.7.4.6), no gene assigned. Rhea 34999, 35000; KEGG R00124; MetaNetX MNXR96123.
- AMP [endoplasmic reticulum] + ATP [cytosol] ⇌ AMP [cytosol] + ATP [endoplasmic reticulum]. AMP/ATP transporter, endoplasmic reticulum, no gene assigned. MetaNetX MNXR96124.
- D-glucurono-6,3-lactone [cytosol] ⇌ D-glucurono-6,3-lactone [endoplasmic reticulum]. D-glucurono-6,3-lactone transport, endoplasmic reticulum, no gene assigned. MetaNetX MNXR100149.
- D-Glucose [cytosol] ⇌ D-Glucose [endoplasmic reticulum]. Glucose transport, endoplasmic reticulum, no gene assigned. MetaNetX MNXR100188.
- D-Glucuronate [cytosol] → D-Glucuronate [endoplasmic reticulum]. Glucuronate endoplasmic reticular transport, no gene assigned. MetaNetX MNXR100235.
- D-Glucose 6-phosphate [cytosol] ⇌ D-Glucose 6-phosphate [endoplasmic reticulum]. Glucose 6 phosphate endoplasmic reticular transport via diffusion, encoded by SLC37A4. MetaNetX MNXR99915.
- L-Glutamate [cytosol] ⇌ L-Glutamate [endoplasmic reticulum]. Intracellular transport, no gene assigned. MetaNetX MNXR100301.
- Glucosaminyl-acylphosphatidylinositol [cytosol] → Glucosaminyl-acylphosphatidylinositol [endoplasmic reticulum]. Glucosaminyl-acylphosphatidylinositol ER flippase, no gene assigned. MetaNetX MNXR99918.
- Reduced glutathione [cytosol] ⇌ Reduced glutathione [endoplasmic reticulum]. Glutathione transport via diffusion, no gene assigned. MetaNetX MNXR100449.
- L-Gulono-1,4-lactone [cytosol] → L-Gulono-1,4-lactone [endoplasmic reticulum]. Gulonolactone endoplasmic reticular transport, no gene assigned. MetaNetX MNXR100470.
- L-gulonate [endoplasmic reticulum] → L-gulonate [cytosol]. L-gulonate endoplasmic reticular export, no gene assigned. MetaNetX MNXR100474.
- H2O [cytosol] ⇌ H2O [endoplasmic reticulum]. H2O endoplasmic reticulum transport, no gene assigned. Rhea 29668, 29669; MetaNetX MNXR98641.
- Hexadecanoate (n-C16:0) [endoplasmic reticulum] → Hexadecanoate (n-C16:0) [cytosol]. Palmitate ER export, no gene assigned. Rhea 45257, 45256; MetaNetX MNXR99101.
- 4,17 dihydroxy estradiol [cytosol] ⇌ 4,17 dihydroxy estradiol [endoplasmic reticulum]. Hydroxylated estrogen derivative transport, no gene assigned. MetaNetX MNXR100610.
- H+ [cytosol] ⇌ H+ [endoplasmic reticulum]. H transporter, endoplasmic reticulum, no gene assigned. Rhea 34980, 34981; MetaNetX MNXR100765.
- Methanol [cytosol] ⇌ Methanol [endoplasmic reticulum]. Methanol transporter, endoplasmic reticulum, no gene assigned. Rhea 34873, 34872; MetaNetX MNXR101464.
- D-Mannose [endoplasmic reticulum] → D-Mannose [cytosol]. Mannose efflux from endoplasmic reticulum, no gene assigned. MetaNetX MNXR101402.
- NADH [cytosol] → NADH [endoplasmic reticulum]. NADH transporter, endoplasmic reticulum, no gene assigned. MetaNetX MNXR101881.
- NADPH [cytosol] → NADPH [endoplasmic reticulum]. NADPH transporter, endoplasmic reticulum, no gene assigned. MetaNetX MNXR101894.
- NADP+ [endoplasmic reticulum] → NADP+ [cytosol]. NADP transporter, endoplasmic reticulum, no gene assigned. MetaNetX MNXR101896.
- NAD+ [endoplasmic reticulum] → NAD+ [cytosol]. NAD transporter, endoplasmic reticulum, no gene assigned. MetaNetX MNXR101900.
- Leukotriene A4 cytosol [cytosol] ⇌ Leukotriene A4 cytosol [endoplasmic reticulum]. Leukotriene intracellular transport, no gene assigned. MetaNetX MNXR101044.
- Leukotriene B4(1-) [cytosol] ⇌ Leukotriene B4(1-) [endoplasmic reticulum]. Leukotriene intracellular transport, no gene assigned. MetaNetX MNXR101045.
- Leukotriene D4 ER [cytosol] ⇌ Leukotriene D4 ER [endoplasmic reticulum]. Leukotriene intracellular transport, no gene assigned. MetaNetX MNXR101047.
- O2 [cytosol] ⇌ O2 [endoplasmic reticulum]. O2  transport  endoplasmic reticulum, no gene assigned. MetaNetX MNXR102090.
- Phosphatidylethanolamine (homo sapiens) [cytosol] ⇌ Phosphatidylethanolamine (homo sapiens) [endoplasmic reticulum]. Phosphatidylethanolamine scramblase, no gene assigned. MetaNetX MNXR102505.
- Phosphate [endoplasmic reticulum] ⇌ Phosphate [cytosol]. Phosphate transport, endoplasmic reticulum, encoded by SLC37A4. Rhea 32824, 32826; MetaNetX MNXR102871.
- Diphosphate [cytosol] ⇌ Diphosphate [endoplasmic reticulum]. Diphosphate transporter, endoplasmic reticulum, no gene assigned. MetaNetX MNXR103112.
- Phosphatidylserine (homo sapiens) [cytosol] ⇌ Phosphatidylserine (homo sapiens) [endoplasmic reticulum]. Phosphatidylserine scramblase, no gene assigned. MetaNetX MNXR103316.
- Prgnlone c [cytosol] ⇌ Prgnlone c [endoplasmic reticulum]. Pregnenolone intracellular transport, no gene assigned. MetaNetX MNXR103167.
- 13-cis-retinoyl glucuronide [endoplasmic reticulum] → 13-cis-retinoyl glucuronide [cytosol]. Retinoyl glucuronide efflux (13-cis) from ER, no gene assigned. MetaNetX MNXR104010.
- 13-cis-retinoyl glucuronide [cytosol] → 13-cis-retinoyl glucuronide [extracellular space]. Retinoyl glucuronide efflux (13-cis), no gene assigned. MetaNetX MNXR104010.
- Retinoyl glucuronide [endoplasmic reticulum] → Retinoyl glucuronide [cytosol]. Retinoyl glucuronide efflux from ER, no gene assigned. MetaNetX MNXR104009.
- Retinoate [cytosol] → Retinoate [endoplasmic reticulum]. Retinoic acid transport in ER, no gene assigned. MetaNetX MNXR103426.
- 13-cis-retinoate [cytosol] → 13-cis-retinoate [endoplasmic reticulum]. Retinoic acid transport in ER (13-cis), no gene assigned. MetaNetX MNXR103427.
- Phosphatidic acid (homo sapiens) [cytosol] ⇌ Phosphatidic acid (homo sapiens) [endoplasmic reticulum]. Phosphatidate scramblase, no gene assigned. MetaNetX MNXR102388.
- Phosphatidylcholine (homo sapiens) [cytosol] ⇌ Phosphatidylcholine (homo sapiens) [endoplasmic reticulum]. Phosphatidylcholine scramblase, no gene assigned. MetaNetX MNXR102409.
- Sphinganine 1 phosphate [cytosol] ⇌ Sphinganine 1 phosphate [endoplasmic reticulum]. Sphinganine 1 phosphate endoplasmic reticular transport, no gene assigned. Rhea 38673, 38672; MetaNetX MNXR104482.
- Sphinganine [endoplasmic reticulum] ⇌ Sphinganine [cytosol]. Sphinganine intracellular transport, no gene assigned. MetaNetX MNXR104483.
- Sphingosine cytosol [cytosol] ⇌ Sphingosine cytosol [endoplasmic reticulum]. Sphingosine intracellular transport, no gene assigned. MetaNetX MNXR104484.
- Sphingosine 1-phosphate [cytosol] ⇌ Sphingosine 1-phosphate [endoplasmic reticulum]. Sphingosine-1-phosphate transport, no gene assigned. MetaNetX MNXR104490.
- Thromboxane A2 [cytosol] ⇌ Thromboxane A2 [endoplasmic reticulum]. Thromboxane A2 intracellular transport, no gene assigned. MetaNetX MNXR104980.
- 3alpha,7alpha-Dihydroxy-5beta-cholestane [cytosol] ⇌ 3alpha,7alpha-Dihydroxy-5beta-cholestane [endoplasmic reticulum]. Lipid, flip-flop intracellular transport, no gene assigned. MetaNetX MNXR105233.
- 7alpha-Hydroxycholest-4-en-3-one [cytosol] ⇌ 7alpha-Hydroxycholest-4-en-3-one [endoplasmic reticulum]. Lipid, flip-flop intracellular transport, no gene assigned. MetaNetX MNXR105234.
- 7alpha,12alpha-Dihydroxycholest-4-en-3-one [cytosol] ⇌ 7alpha,12alpha-Dihydroxycholest-4-en-3-one [endoplasmic reticulum]. Lipid, flip-flop intracellular transport, no gene assigned. MetaNetX MNXR105235.
- 7alpha,12alpha-Dihydroxycholest-4-en-3-one [mitochondria] ⇌ 7alpha,12alpha-Dihydroxycholest-4-en-3-one [endoplasmic reticulum]. Lipid, flip-flop intracellular transport, no gene assigned. MetaNetX MNXR105235.
- 7-alpha,24(S)-Dihydroxycholesterol [endoplasmic reticulum] ⇌ 7-alpha,24(S)-Dihydroxycholesterol [cytosol]. 24 trihydroxy cholesterol transport, no gene assigned. MetaNetX MNXR105239.
- 7-alpha,25-Dihydroxycholesterol [endoplasmic reticulum] ⇌ 7-alpha,25-Dihydroxycholesterol [cytosol]. 25 trihydroxy cholesterol transport, no gene assigned. MetaNetX MNXR105240.
- 7-alpha,27-Dihydroxycholesterol [endoplasmic reticulum] ⇌ 7-alpha,27-Dihydroxycholesterol [cytosol]. 27 trihydroxy cholesterol transport, no gene assigned. MetaNetX MNXR105241.
- 3alpha,7alpha,12alpha-Trihydroxy-5beta-cholestane [cytosol] ⇌ 3alpha,7alpha,12alpha-Trihydroxy-5beta-cholestane [endoplasmic reticulum]. Lipid, flip-flop intracellular transport, no gene assigned. MetaNetX MNXR105242.
- N6,N6,N6-Trimethyl-L-lysine [endoplasmic reticulum] → N6,N6,N6-Trimethyl-L-lysine [cytosol]. Trimethyl-L-lysine transport (ER to cytosol), no gene assigned. MetaNetX MNXR104900.
- Testosterone 3-glucosiduronic acid [cytosol] ⇌ Testosterone 3-glucosiduronic acid [endoplasmic reticulum]. Glucuronidated compound transport, no gene assigned. MetaNetX MNXR104956.
- Tststerone c [endoplasmic reticulum] ⇌ Tststerone c [cytosol]. Testosterone intracellular transport, no gene assigned. MetaNetX MNXR104959.
- UDP-D-glucuronate [endoplasmic reticulum] + UMP [cytosol] ⇌ UDP-D-glucuronate [cytosol] + UMP [endoplasmic reticulum]. UDPGlcA endoplasmic reticulum transport via UMP antiport, encoded by SLC35D1. MetaNetX MNXR105065.
- UDPglucose [cytosol] + UMP [endoplasmic reticulum] ⇌ UDPglucose [endoplasmic reticulum] + UMP [cytosol]. UDP-Glc endoplasmic reticulum transport via CMP antiport, no gene assigned. MetaNetX MNXR143429.
- UDP-D-xylose [cytosol] + UMP [endoplasmic reticulum] ⇌ UDP-D-xylose [endoplasmic reticulum] + UMP [cytosol]. UDP-Xyl endoplasmic reticular transport via CMP antiport, no gene assigned. MetaNetX MNXR105075.
- UDP-N-acetyl-D-galactosamine [cytosol] + UMP [endoplasmic reticulum] ⇌ UDP-N-acetyl-D-galactosamine [endoplasmic reticulum] + UMP [cytosol]. UDP-GalNAc endoplasmic reticulum transport via CMP antiport, encoded by SLC35D1. MetaNetX MNXR105081.

Genes: SLC33A1, CERT1, SLC37A4, SLC35D1

Subsystem: Transport, Endoplasmic Reticular